Signaling pathways involved in neuroprotective mechanisms
Metformin: The Winding Path from Understanding Its Molecular Mechanisms to Proving Therapeutic Benefits in Neurodegenerative Disorders. Laura Mihaela Isop, et al. Pharmaceuticals (Basel). 2023 Dec;16(12). PMC10748332, F5

Signaling pathways involved in neuroprotective mechanisms. Metformin’s potential as a neuroprotective agent. Metformin is known to traverse the BBB through the actions of the PMAT and OCT3 transporters. Metformin modulates inflammatory status and inhibits oxidative damage markers like TBARS, MDA, carbonyl groups, and FOXO3, while concurrently stimulating AMPK. Furthermore, the activation of AMPK by metformin determines the inhibition of mTOR, resulting in increased autophagy, neurogenesis, enhanced mitochondrial function, and decreased DNA damage. This AMPK activation also plays a crucial role in reducing protein phosphorylation by inhibiting PPA2. Notably, metformin’s neuroprotective influence extends beyond neurons, encompassing astrocytes and microglia, effectively curtailing oxidative damage and inflammation in the neural web. Legend: BBB: blood–brain barrier; PMAT: plasma membrane monoamine transporter; OCT3: organic cation transporter 3; TBARS: Thiobarbituric acid reactive substances; MDA: Malondialdehyde; FOXO3: forkhead box O3; AMPK: AMP-activated protein kinase; mTOR: mechanistic target of Rapamycin; PPA2: Protein Phosphatase 2A; MAPK: mitogen-activated protein kinase, TNF- α; tumor necrosis factor α; NF-kB: nuclear factor-kappa B; ER: endoplasmic reticulum; PI3K: Phosphoinositide 3-kinase, -1β interleukin 1 beta, IL-6 interleukin 6; “↑” increase, “↓” decrease. Parts of the figure were drawn by using pictures from Servier Medical Art. Servier Medical Art by Servier is licensed under a Creative Commons Attribution 3.0 Unported License (https://creativecommons.org/licenses/by/3.0/)

Text mining of the figure suggests these Homo sapiens genes: FOXO3, MTOR, PPA2, TNF
